FBXO41 (F-box protein 41)
Signalling relations curated in SPIKE. Organism: Homo sapiens.

Interacts with: SKP1 (Y2H) [PMID 17145710]; DISC1 (Y2H) [PMID 17145710]